ALX3 (Homo sapiens): relations recorded in Comparative Toxicogenomics Database
Pathway Commons computed the links between genes from records about chemicals. Many just mean that two genes share a chemical or a treatment in the cited papers.

ALX3 has its state changed by CXCL8 [PMID 25435355, 28238931]; HSPA1A [PMID 25435355, 31730894].
ALX3 is affected by CGP 52608 [PMID 28238834]; all-trans-retinoic acid [PMID 20488242, 21934132, 23724009]; benzo[a]pyrene [PMID 25435355, 27901495]; cisplatin [PMID 27392435]; fonofos [PMID 22847954]; paracetamol [PMID 29067470]; parathion [PMID 22847954]; sodium arsenite [PMID 34032870]; terbufos [PMID 22847954].
ALX3 is in a complex with RORA.